CCSER1 (family with sequence similarity 190, member A)
Signalling relations curated in SPIKE. Organism: Homo sapiens.

Interacts with: NDEL1 (Y2H) [PMID 17043677]